Reaction: Protein cysteine + Farnesyl monophosphate <-> Phosphate + S-Farnesyl protein (SABIO-RK)

Rattus norvegicus: protein farnesyltransferase (EC 2.5.1.58), Fnta (Q04631), Fntb (Q02293), Fntb (Q02293). Source: Mutagenesis studies of protein farnesyltransferase implicate aspartate beta 352 as a magnesium ligand (PMID 14532266).
  - Farnesyl monophosphate + Protein cysteine => S-Farnesyl protein + Phosphate; rate const. 0.0007 ± 7e-05 s^-1
  - Farnesyl monophosphate + Protein cysteine => S-Farnesyl protein + Phosphate; rate const. 0.0006 ± 6e-05 s^-1
  - Protein cysteine + Farnesyl monophosphate => S-Farnesyl protein + Phosphate; rate const. 0.0002 ± 2e-05 s^-1